One subsystem of iIS312_Epimastigote, a genome-scale metabolic model of Trypanosoma cruzi Dm28c: 2 reactions and 2 genes.

- Acetyl-CoA + Glycine ⇌ L-2-Amino-3-oxobutanoate + CoA in the mitochondria. Glycine C-acetyltransferase (EC 2.3.1.29, 2.3.1.37), encoded by TCDM_09537.
- NAD+ + L-Threonine → L-2-Amino-3-oxobutanoate + H+ + NADH in the mitochondria. L-threonine 3-dehydrogenase, mitochondrial (EC 1.1.1.103), encoded by TCDM_01461.

Genes: TCDM_09537, TCDM_01461

Subsystem: Glycine, Serine, and Threonine Metabolism